Reaction: H2O + sn-Glycero-3-phospho-1-inositol <-> sn-Glycerol 3-phosphate + myo-Inositol (SABIO-RK)
KEGG Reaction: R01193
MetaNetX Reaction: MNXR145120
Rhea Reaction: 16503
MetaCyc Reaction: 3.1.4.44-RXN

Escherichia coli: glycerophosphocholine phosphodiesterase (EC 3.1.4.2), glpQ (P09394). Source: Purification and characterization of glpQ-encoded glycerophosphodiester phosphodiesterase from Escherichia coli K-12 (PMID 2829735).
  - sn-Glycero-3-phospho-1-inositol + H2O => sn-Glycerol 3-phosphate + myo-Inositol; activated by Ca2+; pH 9, 25 °C; concentration(Ca2+) 1e-05 M, Km(sn-Glycero-3-phospho-1-inositol) 0.001 M, Vmax 0.005 mol s^-1 g^-1
Rattus norvegicus: glycerophosphoinositol glycerophosphodiesterase (EC 3.1.4.44).
  - sn-Glycero-3-phospho-1-inositol + H2O => sn-Glycerol 3-phosphate + myo-Inositol; rate law Competitive inhibition; recombinant; pH 7.5, 37 °C; concentration(sn-Glycero-3-phospho-1-inositol) 0.001 M, concentration(Glycerophosphoinositol 4-phosphate) 0 to 0.01 M, concentration(Mg2+) 0.01 M, Ki(Glycerophosphoinositol 4-phosphate) 0.03 M, concentration(unknown compound) 0.04 mg/ml
Rattus norvegicus: glycerophosphoinositol glycerophosphodiesterase (EC 3.1.4.44), Gde1 (Q9JL55). Source: GDE1/MIR16 is a glycerophosphoinositol phosphodiesterase regulated by stimulation of G protein-coupled receptors (PMID 12576545).
  - sn-Glycero-3-phospho-1-inositol + H2O => sn-Glycerol 3-phosphate + myo-Inositol; activated by Mg2+; rate law Michaelis-Menten; recombinant; pH 7.5, 37 °C; concentration(Mg2+) 0.01 M, concentration(unknown compound) 0.04 mg/ml, Km(sn-Glycero-3-phospho-1-inositol) 0.012 M, Vmax 5e-08 mol s^-1 g^-1
  - sn-Glycero-3-phospho-1-inositol + H2O => myo-Inositol + sn-Glycerol 3-phosphate; activated by Mg2+; inhibited by sn-Glycero 3-phosphoethanolamine; rate law Competitive inhibition; recombinant; pH 7.5, 37 °C; concentration(sn-Glycero 3-phosphoethanolamine) 0 to 0.01 M, concentration(unknown compound) 0.04 mg/ml, concentration(sn-Glycero-3-phospho-1-inositol) 0.001 M, concentration(Mg2+) 0.01 M, Ki(sn-Glycero 3-phosphoethanolamine) 0.03 M
  - H2O + sn-Glycero-3-phospho-1-inositol => myo-Inositol + sn-Glycerol 3-phosphate; activated by Mg2+; inhibited by Glycerophosphoinositol 4,5-bisphosphate; rate law Competitive inhibition; recombinant; pH 7.5, 37 °C; Ki(Glycerophosphoinositol 4,5-bisphosphate) 0.003 to 0.005 M, concentration(Glycerophosphoinositol 4,5-bisphosphate) 0 to 0.01 M, concentration(Mg2+) 0.01 M, concentration(unknown compound) 0.04 mg/ml, concentration(sn-Glycero-3-phospho-1-inositol) 0.001 M
  - H2O + sn-Glycero-3-phospho-1-inositol => myo-Inositol + sn-Glycerol 3-phosphate; activated by Mg2+; inhibited by Glycerophosphoserine; rate law Competitive inhibition; recombinant; pH 7.5, 37 °C; concentration(Mg2+) 0.01 M, concentration(Glycerophosphoserine) 0 to 0.01 M, concentration(sn-Glycero-3-phospho-1-inositol) 0.001 M, Ki(Glycerophosphoserine) 0.003 to 0.005 M, concentration(unknown compound) 0.04 mg/ml